TIAM1 (Homo sapiens): relations recorded in PhosphoSitePlus

TIAM1 has its phosphorylation controlled by AKT1 [PMID 19369195, 19664994, 19690332, 20058876, 20363803, 20393185 and 17 more]; CDK1 [PMID 19664994, 21983960, 22424773, 25850435, 26078008]; CSNK1A1 [PMID 25124033].